ACE inhibitor pathway
Organism: Danio rerio. WikiPathways WP468.
Classified as: ACE inhibitor drug pathway

The renin-angiotensin-aldosterone system (RAAS) is central to the control of blood pressure and the target of several types of anti-hypertensive drugs. This pathway depicts a simplified representation of the pharmacodynamics (PD) of RAAS-acting drugs including candidate genes for the pharmacogenomics (PGx) of ACE inhibitors, angiotensin receptor blockers (ARBs), renin inhibitor aliskiren and aldosterone receptor antagonists.
Source: PharmGKB (http://www.pharmgkb.org/do/serve?objId=PA2023&objCls=Pathway)

Interactions (the order is not curated; it follows the arrows of the diagram):
1. agt leads to Angiotensin I (catalysed by ren)
2. Angiotensin I leads to Angiotensin II (catalysed by ace2)
3. Angiotensin II leads to agtr1 (aplnra):agtr2 complex
4. agtr1 (aplnra):agtr2 complex leads to Aldosterone (dashed line)
5. kng1 leads to Bradykinin
6. Bradykinin leads to bdkrb2 (bdkrb1) (catalysed by ace2)
7. bdkrb2 (bdkrb1) leads to nos3
8. ACE Inhibitor inhibits ace2

Genes and proteins (7): ren, bdkrb1, agt, kng1, aplnra, agtr2, ace2

Metabolites: Bradykinin (HMDB0004246), Aldosterone (KEGG Compound C01780), ACE Inhibitor (CHEBI:35457), Angiotensin II (HMDB0001035), Angiotensin I (PubChem-compound 3081372)

References:
- Hamming I et al. (2007) The emerging role of ACE2 in physiology and disease. J Pathol. PMID 17464936